MNXR114065: reaction in the MetaNetX namespace

Reaction: OA-6129 A (MNXM148382) = Carbapenem biosynthesis intermediate 6 (MNXM148983) + (R)-pantetheine (MNXM727034)
Not balanced or not checked.
Compounds:
- OA-6129 A (MNXM148382; chebi:144403), C20H31N3O7S, charge 0, SMILES CC[C@H]1C(=O)N2C(C(=O)O)=C(SCCNC(=O)CCNC(=O)[C@H](O)C(C)(C)CO)C[C@H]12
- Carbapenem biosynthesis intermediate 6 (MNXM148983; chebi:176930), C8H9NO3, charge 0, SMILES CC1C(=O)N2C(C(=O)O)=CCC12
- (R)-pantetheine (MNXM727034; chebi:16753), C11H22N2O4S, charge 0, SMILES CC(C)(CO)[C@@H](O)C(=O)NCCC(=O)NCCS

The same reaction in each source database:
- KEGG R10749: C20821 + Pantetheine <=> OA-6129 A
- ModelSEED rxn40479: Pantetheine + C20821 = OA-6129 A
